CAE-stimulated antioxidant enzyme and insulin secretion pathway in pancreatic Beta-cells in HG and H2O2 stress conditions
Chokeberry Anthocyanin Extract as Pancreatic β-Cell Protectors in Two Models of Induced Oxidative Stress. Dumitriţa Rugină, et al. Oxid Med Cell Longev. 2015;2015:429075. PMC4465716, F2

Schematic illustration of CAE-stimulated antioxidant enzyme and insulin secretion pathway in pancreatic β-cells in HG and H2O2 stress conditions. Glucose enters the cell across the plasma membrane through glucose transporters, like GLUT-2 for rodent β-cells. Once inside the cell the metabolic process of glucose called glycolysis begins. ATP is the end product of glycolysis. Further reactions take place in mitochondria where more ATP is produced. In connection with the electron transport chain the superoxide anion results. Cytosolic or mitochondrial forms of SOD catalyze the conversion of superoxide anion (O2•−) to molecular oxygen (O2) and hydrogen peroxide (H2O2). Unlike glucose, H2O2 administered to cells diffuses through the cell membrane. The resulting H2O2 from glucose metabolism and the extracellular H2O2 are then metabolized to harmless water and oxygen by CAT and GPx. CAE increases the activity of SOD, CAT, and GPx, so the more active the metabolism of H2O2 is, the less the reactive species are formed in the cell. GSH levels are reduced by H2O2 and HG and restored by CAE. It is possible that the anthocyanins increase the insulin gene expression, because the CAE treatment attempts to restore the pool of insulin. Before being secreted out of the cell insulin is synthesized and converted to proinsulin in the endoplasmic reticulum (ER) folded and transported to the Golgi apparatus. Anthocyanins from CAE could also influence the opening of the voltage-gated Ca2+ channels, leading to an increased fusion of insulin granule with the cell membrane.
